Pathway figure: Proteomic Analysis of Morphologically Changed Tissues after Prolonged Dexamethasone Treatment
Paper: PMC6650964
Possible Homo sapiens genes, matched automatically to the figure's text: ARL8B, ATP5F1B, STX1A, GZMB, ATP2B2, HNRNPA2B1, PPP2CA, GSR, LRRC8A, DEK, ANP32A, MAPT, SV2A, STIP1, AP2A2, MECP2, RAP1B
